Biosynthesis of unsaturated fatty acids
Organism: Homo sapiens
Source: KEGG-PC, pathway

Members (16):
- ACAA1, ACOT2, ACOT4, ACOX3, ACSL4, BAAT, ELOVL2, ELOVL6, FADS2, HACD1, HADHA, HSD17B12, OXSM, PPT1, SCD5, TECR